hsa-miR-3194-3p
Homo sapiens, DIANA-TarBase

Experimentally supported targets (60):
DST FEM1C MYH9 TNRC6C MATN2 ZNF721 FAM199X SMG1 KHDRBS1 TMED3 UGCG CACNA1H CIMAP1C NATD1 ARHGEF12 ADPGK TRIAP1 NSD1 RPN1 KPNA3 YBX1 NF1 BLZF1 ADAR IFFO2
CD46 TP53INP1 HTT INTS8 KCNMA1 BRD2 CPSF6 RABGEF1 ADSS2 COL6A1 NDUFS6 NOL4L UBC PTK7 BZW1 ERC1 SNX31 CEP170B FAM228A HLA-B MFAP1 SLC25A25 TCAF1 FAM193B HIPK1
KIFC2 NAV1 PPP6R3 AP4E1 GNG12 SMG8 H2BC5 PER2 PRPF6 PTP4A1
